Protein: ALDH1B1 (aldehyde dehydrogenase 1 family member B1)
Species: Homo sapiens
Database: PhosphoSitePlus regulatory sites
Protein type: Amino Acid Metabolism - arginine and proline; Amino Acid Metabolism - histidine; Amino Acid Metabolism - lysine degradation; Amino Acid Metabolism - tryptophan; Amino Acid Metabolism - valine, leucine and isoleucine degradation; Carbohydrate Metabolism - ascorbate and aldarate; Carbohydrate Metabolism - butanoate; Carbohydrate Metabolism - glycolysis and gluconeogenesis; Carbohydrate Metabolism - propanoate; Carbohydrate Metabolism - pyruvate; EC 1.2.1.3; Lipid Metabolism - fatty acid; Lipid Metabolism - glycerolipid; Mitochondrial; Other Amino Acids Metabolism - beta-alanine; Oxidoreductase; Secondary Metabolites Metabolism - limonene and pinene degradation
UniProt: P30837

Modified sites with a known effect (3):
- K506 ubiquitylation: LKAYTEVkTVTIKVP | function: molecular association, regulation | process: transcription, inhibited | protein binding: ALDH1B1 (disrupted) | note: AMBRA1-mediated ubiquitylation of ALDH1B1 inhibitss the self-association of ALDH1B1 and the transcription of PTEN | PMID 34769507
- K511 ubiquitylation: EVKTVTIkVPQKNS_ | function: molecular association, regulation | process: transcription, inhibited | protein binding: ALDH1B1 (disrupted) | note: AMBRA1-mediated ubiquitylation of ALDH1B1 inhibitss the self-association of ALDH1B1 and the transcription of PTEN | PMID 34769507
- K515 ubiquitylation: VTIKVPQkNS_____ | function: molecular association, regulation | process: transcription, inhibited | protein binding: ALDH1B1 (disrupted) | note: AMBRA1-mediated ubiquitylation of ALDH1B1 inhibitss the self-association of ALDH1B1 and the transcription of PTEN | PMID 34769507
